Relations of Homo sapiens BMPR1B in Comparative Toxicogenomics Database, through Pathway Commons
This database curates links between chemicals and genes. Its gene-to-gene pairs are inferred by rule, often only because both genes are linked to the same chemical, so the cited papers may not show a direct effect.

BMPR1B has its expression controlled by EGF [PMID 24758408]; NOG [PMID 27188386].
BMPR1B is affected by 17beta-estradiol [PMID 24758408]; 17beta-hydroxy-5alpha-androstan-3-one [PMID 18007998, 29581250]; Arsenic [PMID 24525453]; CGP 52608 [PMID 28238834]; CGS 15943 [PMID 25633564]; Glyphosate [PMID 31295307]; O-methyleugenol [PMID 32234424]; Rutecarpine [PMID 25633564]; aflatoxin B1 [PMID 27153756, 30157460]; all-trans-retinoic acid [PMID 21934132]; aristolochic acid A [PMID 33212167]; belinostat [PMID 26272509]; benzo[a]pyrene [PMID 27740625, 27901495, 30157460]; benzo[a]pyrene diol epoxide I [PMID 20382639]; bisphenol A [PMID 18007998, 27740625, 29097150, 31601247]; bisphenol F [PMID 31601247]; butanal [PMID 26079696]; calcitriol [PMID 21592394]; cisplatin [PMID 27392435]; dorsomorphin [PMID 25633564, 27188386]; entinostat [PMID 26272509, 27188386]; enzalutamide [PMID 29581250]; fulvestrant [PMID 31601247]; gold molecular entity [PMID 34973136]; hydroquinone O-beta-D-glucopyranoside [PMID 17103032].
BMPR1B is affected by panobinostat [PMID 26733615]; phenylmercury acetate [PMID 26272509, 27188386]; silicon dioxide [PMID 23806026, 25351596]; sodium arsenite [PMID 34032870]; testosterone [PMID 21592394]; trichostatin A [PMID 24935251, 28542535]; valproic acid [PMID 23179753, 24383497, 24935251, 25979313, 26272509, 27188386 and 2 more].
BMPR1B is in a complex with RORA.